CREB activity
Parkinson's Disease Map. Organism: Homo sapiens.

Steps:
1. L-glutamate triggers calcium ion transport into cytosol [neuron] (PMID 20566846)
2. calcium ion transport into cytosol [neuron] activates Ca2+ [neuron] (PMID 20566846)
3. CRTC1 [neuron] => CRTC1 [nucleus] (transport; requires Ca2+ [neuron], cAMP [neuron]; PMID 17360587)
4. CRTC2 [neuron] => CRTC2 [nucleus] (transport; requires cAMP [neuron], Ca2+ [neuron]; PMID 15454081, 20842175)
5. Ca2+ [neuron] activates Calcineurin (Catalytic subunit (PPP3CA:PPP3CB:PPP3CC):Regulatory subunit (PPP3R1:PPP3R2)) [neuron] (PMID 10089876)
6. Ca2+ [neuron] + CALM1 [neuron] => Calmodulin (CALM1:Ca2+) [neuron] (PMID 9697848)
7. CRTC1 [nucleus] + CREB1 {phosphorylated at S133} [nucleus] + CREBBP {phosphorylated at S301} [nucleus] => TF CREB:TORC1 (CREB1 {phosphorylated at S133}:CREBBP {phosphorylated at S301}:CRTC1) {active} [nucleus] (PMID 17565599, 20842175)
8. TF CREB:TORC1 (CREB1 {phosphorylated at S133}:CREBBP {phosphorylated at S301}:CRTC1) {active} [nucleus] activates PPARGC1A mRNA [nucleus] (PMID 20566846)
9. TF CREB:TORC1 (CREB1 {phosphorylated at S133}:CREBBP {phosphorylated at S301}:CRTC1) {active} [nucleus] activates NR4A2 mRNA [nucleus] (PMID 20566846, 22294685)
10. CRTC2 [nucleus] + CREB1 {phosphorylated at S133} [nucleus] + CREBBP {phosphorylated at S301} [nucleus] => TF CREB:TORC2 (CREB1 {phosphorylated at S133}:CREBBP {phosphorylated at S301}:CRTC2) {active} [nucleus] (PMID 17565599, 20842175)
11. CRTC2 {phosphorylated} [neuron] => CRTC2 [neuron] (catalysed by Calcineurin (Catalytic subunit (PPP3CA:PPP3CB:PPP3CC):Regulatory subunit (PPP3R1:PPP3R2)) [neuron]; PMID 15454081, 20842175)
12. CRTC2 [neuron] => CRTC2 {phosphorylated} [neuron] (catalysed by SIK2 [neuron]; PMID 15454081)
13. CRTC2 {phosphorylated} [neuron] + YWHAB [neuron] => CRTC2 {phosphorylated}:YWHAB [neuron] (PMID 15454081)
14. CAMK4 [neuron] + Calmodulin (CALM1:Ca2+) [neuron] => CAMK4:Calmodulin (Ca2+:CALM1) {active} [neuron]
15. Calmodulin (CALM1:Ca2+) [neuron] + CaMKII (CAMK2D:CAMK2B:CAMK2G:CAMK2A) [neuron] => CaMKII (CAMK2A:CAMK2B:CAMK2D:CAMK2G):Calmodulin (Ca2+:CALM1) {active} [neuron] (catalysed by CaMKII (CAMK2D:CAMK2B:CAMK2G:CAMK2A) [neuron]; PMID 8615909)
16. CAMK4:Calmodulin (Ca2+:CALM1) {active} [neuron] => Calmodulin (Ca2+:CALM1) {active}:CAMK4 [nucleus] (transport; PMID 14701808)
17. Calmodulin (Ca2+:CALM1) {active}:CAMK4 [nucleus] => CAMK4 {phosphorylated}:Calmodulin (Ca2+:CALM1) {active} [nucleus] (catalysed by Calmodulin (Ca2+:CALM1) {active}:CAMK4 [nucleus]; PMID 8702940)
18. CREB1 [nucleus] => CREB1 {phosphorylated at S133} [nucleus] (catalysed by Calmodulin (Ca2+:CALM1) {active}:CaMKII (CAMK2A:CAMK2B:CAMK2G:CAMK2D) [nucleus], CAMK4 {phosphorylated}:Calmodulin (Ca2+:CALM1) {active} [nucleus]; PMID 19001277, 11160957, 11013247)
19. CREBBP [nucleus] => CREBBP {phosphorylated at S301} [nucleus] (catalysed by CAMK4 {phosphorylated}:Calmodulin (Ca2+:CALM1) {active} [nucleus]; PMID 20842175)
20. CREB1 {phosphorylated at S133} [nucleus] => CREB1 [nucleus] (catalysed by NSMF [nucleus]; PMID 20842175)
21. CREB1 {phosphorylated at S133} [nucleus] + CREBBP {phosphorylated at S301} [nucleus] => TF CREB (CREBBP {phosphorylated at S301}:CREB1 {phosphorylated at S133}) {active} [nucleus] (PMID 20842175)
22. CREB1 [nucleus] => CREB1 {phosphorylated at S133} [nucleus] (catalysed by phosphorylated p90 RSKs (RPS6KA1 {phosphorylated at S363, phosphorylated at S380, phosphorylated at T573, phosphorylated at S221}:RPS6KA3 {phosphorylated at S369, phosphorylated at S386, phosphorylated at T573, phosphorylated at S221}:RPS6KA6 {phosphorylated at S363, phosphorylated at S380, phosphorylated at 573, phosphorylated at S221}:RPS6KA2 {phosphorylated at S363, phosphorylated at S377, phosphorylated at T570, phosphorylated at S221}) [nucleus]; PMID 11160957)
23. CREB1 [nucleus] => CREB1 {phosphorylated at S133} [nucleus] (catalysed by cAMP/cGMP protein kinase [nucleus], PKA catalytic subunit (PRKACB:PRKACA:PRKACG) {active} [nucleus]; PMID 22154930, 17908236)
24. CaMKII (CAMK2A:CAMK2B:CAMK2D:CAMK2G):Calmodulin (Ca2+:CALM1) {active} [neuron] => Calmodulin (Ca2+:CALM1) {active}:CaMKII (CAMK2A:CAMK2B:CAMK2G:CAMK2D) [nucleus] (transport; PMID 18218981)
25. cAMP [neuron] activates cAMP/cGMP protein kinase [neuron] (PMID 14693422)
26. PKA (catalytic subunit (PRKACA:PRKACG:PRKACB):regulatory subunit (PRKAR2B)) [neuron] => PKA catalytic subunit (PRKACB:PRKACG:PRKACA) {active} [neuron] + PKA regulatory subunit (PRKAR2B) [neuron] (requires cAMP [neuron]; PMID 24464040)
27. cAMP/cGMP protein kinase [neuron] inhibits SIK2 [neuron] (PMID 14693422)
28. PKA catalytic subunit (PRKACB:PRKACG:PRKACA) {active} [neuron] => PKA catalytic subunit (PRKACB:PRKACA:PRKACG) {active} [nucleus] (transport; PMID 17908236)
29. cytosolic calcium ion homeostasis [neuron] activates Ca2+ [neuron] (PMID 9697848, 10089876)
30. MAPK1 [neuron] => MAPK1 {phosphorylated at T185, phosphorylated at Y187, active} [neuron] (catalysed by ERK1 and ERK2 cascade [neuron]; PMID 18022816)
31. MAPK1 {phosphorylated at T185, phosphorylated at Y187, active} [neuron] => MAPK1 [neuron] (PMID 20842175)
32. p90 RSKs (RPS6KA6:RPS6KA3:RPS6KA2:RPS6KA1) [neuron] => phosphorylated p90 RSKs (RPS6KA2 {phosphorylated at S363, phosphorylated at S377, phosphorylated at T570, phosphorylated at S221}:RPS6KA3 {phosphorylated at S369, phosphorylated at S386, phosphorylated at T573, phosphorylated at S221}:RPS6KA1 {phosphorylated at S363, phosphorylated at S380, phosphorylated at T573, phosphorylated at S221}:RPS6KA6 {phosphorylated at S363, phosphorylated at S380, phosphorylated at 573, phosphorylated at S221}) [neuron] (catalysed by MAPK1 {phosphorylated at T185, phosphorylated at Y187, active} [neuron] and PDPK1 [neuron]; PMID 12832467)
33. phosphorylated p90 RSKs (RPS6KA2 {phosphorylated at S363, phosphorylated at S377, phosphorylated at T570, phosphorylated at S221}:RPS6KA3 {phosphorylated at S369, phosphorylated at S386, phosphorylated at T573, phosphorylated at S221}:RPS6KA1 {phosphorylated at S363, phosphorylated at S380, phosphorylated at T573, phosphorylated at S221}:RPS6KA6 {phosphorylated at S363, phosphorylated at S380, phosphorylated at 573, phosphorylated at S221}) [neuron] => phosphorylated p90 RSKs (RPS6KA1 {phosphorylated at S363, phosphorylated at S380, phosphorylated at T573, phosphorylated at S221}:RPS6KA3 {phosphorylated at S369, phosphorylated at S386, phosphorylated at T573, phosphorylated at S221}:RPS6KA6 {phosphorylated at S363, phosphorylated at S380, phosphorylated at 573, phosphorylated at S221}:RPS6KA2 {phosphorylated at S363, phosphorylated at S377, phosphorylated at T570, phosphorylated at S221}) [nucleus] (transport; PMID 1545823, 18813292)
34. NSMF:caldendrin (CABP1:NSMF) [neuron] <=> NSMF [neuron] + CABP1 [neuron] (PMID 20842175)
35. NSMF:Importin subunit alpha [nucleus] => Importin subunit alpha:NSMF [nucleus] (transport; PMID 20842175)
36. NSMF:Importin subunit alpha [nucleus] <=> NSMF [neuron] + Importin subunit alpha [neuron] (PMID 20842175)
37. Importin subunit alpha:NSMF [nucleus] => NSMF [nucleus] + Importin subunit alpha [nucleus] (PMID 20842175)
38. KCNIP3 [nucleus] inhibits CREB1 {phosphorylated at S133} [nucleus] (PMID 21786202)
39. ATXN3 [neuron] => ATXN3 [nucleus] (transport; requires ROS [neuron]; PMID 19843543)
40. ATXN3 [nucleus] inhibits TF CREB (CREBBP {phosphorylated at S301}:CREB1 {phosphorylated at S133}) {active} [nucleus] (PMID 12297501)
41. response to oxidative stress [nucleus] triggers TF CREB:TORC1 (CREB1 {phosphorylated at S133}:CREBBP {phosphorylated at S301}:CRTC1) {active} [nucleus] (PMID 20566846)

Genes: PRKAR2B, PRKACA, PRKACG, PRKACB, CAMK2A, CAMK2B, CAMK2D, CAMK2G, CAMK4, CALM1, RPS6KA6, RPS6KA3, RPS6KA2, RPS6KA1, CREB1, CREBBP, CRTC2, CRTC1, CABP1, NSMF, YWHAB, PPP3CA, PPP3CB, PPP3CC, PPP3R1, PPP3R2, NR4A2, MAPK1, ATXN3, SIK2, KCNIP3, PDPK1, PPARGC1A

Small molecules and drugs: Ca2+, L-glutamate, cAMP, ROS

Outcomes and processes: cytosolic calcium ion homeostasis, response to oxidative stress, calcium ion transport into cytosol, ERK1 and ERK2 cascade